Pathway figure: Diagram showing mTORC1 and mTORC2 signaling pathways
Paper: Nanotechnology-Based Targeting of mTOR Signaling in Cancer. Mee-Sup Yoon. Int J Nanomedicine. 2020;15:5767-5781. PMC7418174, F1
Possible Homo sapiens genes, matched automatically to the figure's text: IRS1, PDK1, DEPTOR, TSC2, TSC1, PLD1, RHEB, TFEB, ULK1, RPS6

Caption: Diagram showing mTORC1 and mTORC2 signaling pathways. Growth factors activate mTOR complex 1 (mTORC1) through IRS1/PI3K-PDK1-Akt by regulating the tuberous sclerosis complex (TSC)1/2. TSC functions as a GTPase activator protein (GAP) for the small G-protein Rheb, an upstream positive regulator of mTORC1. Amino acids signaling causes mTORC1 translocation to the lysosomes, where Rheb resides, via the Rag GTPases–Ragulator complex. S6K1-rpS6 and 4EBP1-eIF4E are well-known downstream targets of mTORC1 and are responsible for the translation pathway. mTORC1 also regulates lipid synthesis through SREBP and inhibits autophagy by phosphorylating TFEB and ULK1. mTORC2 controls cell metabolism, cell survival, and cytoskeleton rearrangement by activating Akt, SGK1, and PKC. Akt activity is regulated by both PDK1 and mTORC2. Dotted lines indicate feedback mechanisms.
